MNXR205518: reaction in the MetaNetX namespace

Reaction: 10 NADH + 7 FADH2 + No description = 7 FAD + (13Z,16Z,19Z)-docosa-13,16,19-trienoyl-CoA + 10 CoA + 10 NAD(+) + 10 H2O
Not balanced or not checked.

The same reaction in each source database:
- VMH HMR_3432: 10 Water + 10 Nicotinamide adenine dinucleotide + 10 Coenzyme A + 7 Flavin adenine dinucleotide oxidized + 13Z,16Z,19Z-Docosatrienoyl Coenzyme A => 10 h + 10 Nicotinamide adenine dinucleotide - reduced + 1accoa + 7 Flavin adenine dinucleotide reduced
